Quinapril hydrochloride and hydrochlorothiazide
KEGG drug D10278
Also called: Accuretic (TN)

Properties
Component: Quinapril hydrochloride, Hydrochlorothiazide

Efficacy
Antihypertensive

Diseases
Hypertension

Interactions
Drug interaction

Class
Cardiovascular agent
DG01925  Renin-angiotensin system inhibitor
DG03231  Antihypertensive

Classification
Anatomical Therapeutic Chemical (ATC) classification > C CARDIOVASCULAR SYSTEM > C09 AGENTS ACTING ON THE RENIN-ANGIOTENSIN SYSTEM > C09B ACE INHIBITORS, COMBINATIONS > C09BA ACE inhibitors and diuretics > C09BA06 Quinapril and diuretics
USP drug classification > Cardiovascular Agents > Cardiovascular Agents, Combinations > Hydrochlorothiazide/ Quinapril Hydrochloride
Drug groups > Cardiovascular agent > DG01925  Renin-angiotensin system inhibitor
Drug groups > Cardiovascular agent > DG03231  Antihypertensive
Drug classes > Cardiovascular agent > DG03231  Antihypertensive

Comment
ATC code: C09BA06
Product: D10278<US>

Cross-references
PubChem: 163312309
